MNXR178804: TRANS-RXNAVI-26433.ce.brachyexp.L-SORBOSONE_L-SORBOSONE

Reaction: 1-dehydro-L-sorbose [side 1] = 1-dehydro-L-sorbose [side 2]
Mass and charge balanced. Transport between compartments.

The same reaction in each source database:
- ModelSEED rxn29477 (TRANS-RXNAVI-26433.ce.brachyexp.L-SORBOSONE_L-SORBOSONE): L-Sorbosone [outside] = L-Sorbosone [inside]
